HOXA10: innate immunity interactions
Curated in InnateDB. Organism: Homo sapiens.

- HOXA10 transcriptionally upregulates the FGF2 gene (transcriptional regulation; FGF2 DNA). chromatin immunoprecipitation assay, monocyte, histiocytic lymphoma cell, PMID 22493287